Organism: Homo sapiens

Regulation collected from pathway and interaction resources:
BMPR1B (Bone morphogenetic protein receptor type-1B) acts on [this gene product] [HPRD, PhosphoPoint; PMID 15761153]

Intercellular roles and location: intracellular

Target: SASH3
Identifier: O75995
Protein name: SAM and SH3 domain-containing protein 3